Cadmium Chloride
Gambusia holbrooki, Comparative Toxicogenomics Database, MeSH D019256

Cadmium Chloride results in increased activity of protein:
- CAT (PMID 25263413)

Cadmium Chloride results in decreased activity of protein:
- GSR (PMID 25263413)

Effects on cell and tissue processes:
- Cadmium Chloride affects glutathione transferase activity, in Gills (PMID 25263413)
- Cadmium Chloride results in decreased lipid catabolic process, in Gills (PMID 25263413)
- Cadmium Chloride results in increased lipid catabolic process, in Liver (PMID 25263413)
